Candidate Homo sapiens genes, from OCR of the figure and alias matching: RARA, RAB40B, RARB, RARG, EP300, HDAC9, HDAC1, HDAC2, HDAC3, HDAC8, HDAC4, HDAC5, HDAC7, HDAC6, HDAC10, SIRT1, SIRT2, SIRT3, SIRT4, SIRT5, SIRT6, SIRT7, HDAC11, NCOR2, NCOR1, TMPRSS11D, KAT2B, SRC, NCOA1, MLIP, AK6, RXRA, RXRB, RXRG, ADCY1, ADCY2, ADCY3, ADCY4, ADCY5, ADCY6, ADCY7, ADCY8, ADCY9, ADCY10

Caption: RARα, RARβ, and RARγ form obligate heterodimers with RXRα, RXRβ, or RXRγ on retinoic acid response elements (RAREs) in chromatin. Binding of all-trans retinoic acid to RAR induces co-repressor release and recruitment of co-activator complexes, including histone acetyltransferases, which promote chromatin opening and transcription of genes involved in cell-cycle arrest, differentiation, and apoptosis. In breast cancer, this pathway can be disrupted through reduced RAR expression, limited intracellular ATRA availability, altered retinoid routing by CRABP2 or FABP5, and impaired co-activator recruitment or crosstalk with the estrogen receptor. These defects prevent effective transcriptional activation and contribute to epigenetic reprogramming, enhanced proliferation, and therapeutic resistance
Paper: Association of retinoids, retinoic acid receptors and epigenetics in breast cancer. Łukasz Szymański, et al. Oncogene. 2026 Feb 20;45(11). PMC12987723, F1
Pathway figure: Retinoic acid receptor (RAR) and retinoid X receptor (RXR) signaling and mechanisms that impair RAR activity in breast cancer
